7-Methylxanthine
KEGG compound C16353

## Properties
  Formula: C6H6N4O2
  Exact mass: 166.0491
  Mol weight: 166.14

## Reactions
  7-Methylxanthosine + H2O <=> 7-Methylxanthine + D-Ribose (R07918, EC 3.2.2.25)
  S-Adenosyl-L-methionine + 7-Methylxanthine <=> S-Adenosyl-L-homocysteine + Theobromine (R07919, EC 2.1.1.159, 2.1.1.160)
  S-Adenosyl-L-methionine + 7-Methylxanthine <=> S-Adenosyl-L-homocysteine + 1,7-Dimethylxanthine (R07922)
  1,7-Dimethylxanthine + NADH + H+ + Oxygen <=> 7-Methylxanthine + NAD+ + Formaldehyde + H2O (R07957, EC 1.14.13.178)
  1,7-Dimethylxanthine + NADPH + H+ + Oxygen <=> 7-Methylxanthine + NADP+ + Formaldehyde + H2O (R07958, EC 1.14.13.178)
  Theobromine + NADH + H+ + Oxygen <=> 7-Methylxanthine + NAD+ + Formaldehyde + H2O (R07961, EC 1.14.13.179)
  Theobromine + NADPH + H+ + Oxygen <=> 7-Methylxanthine + NADP+ + Formaldehyde + H2O (R07962, EC 1.14.13.179)
  7-Methylxanthine + NADH + H+ + Oxygen <=> Xanthine + NAD+ + Formaldehyde + H2O (R07965, EC 1.14.13.128)
  7-Methylxanthine + NADPH + H+ + Oxygen <=> Xanthine + NADP+ + Formaldehyde + H2O (R07966, EC 1.14.13.128)
  7-Methylxanthine + Oxygen + H2O <=> 7-Methyluric acid + Hydrogen peroxide (R07979, EC 1.17.3.2)

## Pathways
  Caffeine metabolism (map00232)
  Metabolic pathways (map01100)
  Biosynthesis of secondary metabolites (map01110)
  Microbial metabolism in diverse environments (map01120)

## Modules
  Caffeine degradation, caffeine => xanthine (M00915)

## Classification
  Phytochemical compounds > Alkaloids > Others > Purine alkaloids

## Cross-references
  CAS: 552-62-5
  PubChem: 47205661
  ChEBI: 48991
  KNApSAcK: C00007326
  J-GLOBAL: J1.614D
